MNXR186128: reaction in the MetaNetX namespace

Reaction: arabidiol (MNXM5062) + Reduced flavin (MNXM728242) + O2 (MNXM735438) = Flavin (MNXM729101) + 14-apo-arabidiol (MNXM819057) + (3E)-4,8-dimethylnona-1,3,7-triene (MNXM9465) + 2 H2O (WATER)
Not balanced or not checked.
Compounds:
- arabidiol (MNXM5062; chebi:62417), C30H52O2, charge 0, SMILES CC(C)=CCC/C(C)=C/CC[C@@](C)(O)[C@@H]1CC[C@H]2[C@@]1(C)CC[C@H]1C(C)(C)[C@@H](O)CC[C@]21C
- Reduced flavin (MNXM728242; seedM:cpd21035), C12H11N4O2*, charge 0, SMILES [*]N1C2=CC(C)=C(C)C=C2NC2C(=O)NC(=O)N=C21
- O2 (MNXM735438; chebi:15379), O2, charge 0, SMILES O=O
- Flavin (MNXM729101; seedM:cpd11630), C12H9N4O2*, charge 0, SMILES [*]N1C2=CC(C)=C(C)C=C2N=C2C(=O)NC(=O)N=C21
- 14-apo-arabidiol (MNXM819057; metacycM:CPD-21324), C19H32O2, charge 0, SMILES CC(=O)[C@@H]1CC[C@H]2[C@@]1(C)CC[C@H]1C(C)(C)[C@@H](O)CC[C@]21C
- (3E)-4,8-dimethylnona-1,3,7-triene (MNXM9465; chebi:60158), C11H18, charge 0, SMILES C=C/C=C(\C)CCC=C(C)C
- H2O (WATER; mnx:WATER), H2O, charge 0, SMILES [H]O[H]

The same reaction in each source database:
- ModelSEED rxn45130: O2 + Reduced flavin + Arabidiol = 2 H2O + H+ + Flavin + (3E)-4,8-dimethyl-1,3,7-nonatriene + 14-apo-arabidiol
